Imatinib Inhibition of BCR-ABL
Source: PathBank, through Pathway Commons. Organism: Homo sapiens.
Pathway Commons derived these pairs by rule from the database's reactions. Any PMIDs belong to those reactions, and may not test the pair.

Binary relations derived from the pathway's reactions:
- Each of ABCB1, SLC22A1 controls transport of the chemical imatinib.
- Found in complexes with one another: CBL, CRK, CRKL, PIK3R1 [PMID 9489702, 9546424, 11071869, 11114738, 11804588].
- Found in complexes with one another: GAB2, GRB2, SOS1 [PMID 8112292, 9489702, 9716598, 11071869, 11377828, 11777939 and 6 more].
- BAD interacts with BCL2L1 [PMID 7834748, 8929531, 9305851, 9388232, 9389483, 9824152 and 38 more].
- CBL interacts with GAB2; GRB2 [PMID 7537740, 7544353, 7592693, 7642581, 7791764, 8083187 and 68 more]; SOS1 [PMID 10025673, 35831314].
- CDKN1B interacts with SKP2 [PMID 10559916, 11463388, 11565034, 12042314, 12140288, 12813041 and 29 more].
- CRK interacts with GAB2 [PMID 19380743]; GRB2 [PMID 8662907, 8810325, 10962563, 10970810, 11071869, 19380743]; SOS1 [PMID 8810325, 8943292, 11071869, 17474147, 19380743, 25241761 and 3 more].
- CRKL interacts with GAB2 [PMID 9660791, 10871282, 11334882, 11466412]; GRB2 [PMID 9461587, 10477741]; SOS1 [PMID 8943292, 9162067, 23397142, 26496610, 32203420, 33961781].
- GAB2 interacts with JAK2, STAT5A; PIK3R1 [PMID 9660791, 9885561, 9973481, 10068651, 10849428, 10871282 and 13 more].
- GRB2 interacts with JAK2 [PMID 7500025, 8536716, 8950973, 17474147]; PIK3R1 [PMID 7544353, 7642581, 7737969, 7759531, 7791764, 8621719 and 16 more]; STAT5A.
- JAK2 interacts with MYC, SOS1; STAT5A [PMID 7925280, 9047382, 9575217, 10770492, 34197875].
- MDM2 interacts with TP53 [PMID 1614537, 7686617, 7689721, 7926727, 7935455, 8058315 and 512 more].
- MTOR interacts with RPS6KB1 [PMID 10567431, 10971657, 11914378, 12150925, 12150926, 12604610 and 17 more].
- PIK3R1 interacts with SOS1 [PMID 11071869, 17474147, 25241761, 35831314].
- SOS1 interacts with STAT5A.

Genes (20): ABCB1, BAD, BCL2L1, CBL, CDKN1B, CRK, CRKL, GAB2, GRB2, JAK2, MDM2, MTOR, MYC, PIK3R1, RPS6KB1, SKP2, SLC22A1, SOS1, STAT5A, TP53
Small molecules (1): imatinib